Glycolysis in Streptomyces galbus

Class: Carbohydrate degradation

Sub-pathway: D-glyceraldehyde 3-phosphate and glycerone phosphate from D-glucose
Step 4 of 4: Fructose-bisphosphate aldolase, gene fba, UniProt Q9ZEM7, EC 4.1.2.13
  beta-D-fructose 1,6-bisphosphate = D-glyceraldehyde 3-phosphate + dihydroxyacetone phosphate [RHEA:14729]
  Cofactors: Zn(2+)
